LGALS3: innate immunity interactions
Curated in InnateDB. Organism: Homo sapiens.

- BCL2 interacts with LGALS3 (physical association). anti bait coimmunoprecipitation, T cell, T-lymphocyte cell line, PMID 8692888
- Cleavage reaction involving LGALS3 and MMP2 (protein cleavage; MMP2 as enzyme, LGALS3 as enzyme target). protease assay, PMID 7947821
- Cleavage reaction involving LGALS3 and MMP9 (protein cleavage; MMP9 as enzyme, LGALS3 as enzyme target). protease assay, PMID 7947821
- Complex of 3 interactors (physical association). coimmunoprecipitation, keratinocyte, PMID 19940114
- Complex of 3 interactors (physical association). solid phase assay, PMID 18025226
- Complex of 4 interactors (physical association). coimmunoprecipitation, epithelial cell, cervical cancer cell line, PMID 11522829
- Complex of 4 interactors (physical association). coimmunoprecipitation, epithelial cell, large cell lung cancer cell line, PMID 19118655
- GTF2I interacts with LGALS3 (physical association). coimmunoprecipitation, epithelial cell, cervical cancer cell line, PMID 18662664; affinity chromatography technology, PMID 18662664
- LGALS3 interacts with A1BG (physical association). pull down, serum, PMID 18263896
- LGALS3 interacts with A2M (physical association). pull down, serum, PMID 18263896
- LGALS3 interacts with ANXA7 (physical association). two hybrid, PMID 11839755; pull down, PMID 11839755
- LGALS3 interacts with APOA1 (physical association). pull down, serum, PMID 18263896
- LGALS3 interacts with APOB (physical association). pull down, serum, PMID 18263896
- LGALS3 interacts with ATP5D (physical association). coimmunoprecipitation, colorectal cancer cell line, PMID 19016746
- LGALS3 interacts with CSPG4 (physical association). coimmunoprecipitation, epithelial cell, melanoma cell line, PMID 15181153
- LGALS3 interacts with CTNNB1 (physical association). anti bait coimmunoprecipitation, epithelial cell, large cell lung cancer cell line, PMID 25669973
- LGALS3 interacts with ELN (physical association). coimmunoprecipitation, epithelial cell, breast cancer cell line, PMID 10536372; affinity chromatography technology, PMID 10536372
- LGALS3 interacts with FAS (physical association). anti bait coimmunoprecipitation, B-lymphoblastoid cell line, PMID 15150087
- LGALS3 interacts with FN1 (physical association). pull down, serum, PMID 18263896
- LGALS3 interacts with HPX (physical association). pull down, serum, PMID 18263896
- LGALS3 interacts with ITGB1 (physical association). coimmunoprecipitation, epithelial cell, melanoma cell line, PMID 15181153; pull down, T cell, acute lymphoblastic leukemia cell line, PMID 16393961
- LGALS3 interacts with ITIH4 (physical association). pull down, serum, PMID 18263896
- LGALS3 interacts with KRAS (physical association). coimmunoprecipitation, epithelial cell, pancreatic ductal carcinoma cell, PMID 15205467
- LGALS3 interacts with LGALS3BP (physical association). cross-linking study, epithelial cell, melanoma cell line, PMID 8813152; coimmunoprecipitation, epithelial cell, colorectal adenocarcinoma cell line, PMID 8390986; coimmunoprecipitation, epithelial cell, colorectal adenocarcinoma cell line, PMID 1917996; solid phase assay, PMID 11146440; affinity chromatography technology, PMID 1917996
- LGALS3 interacts with LGALS9 (physical association). surface plasmon resonance, PMID 17223646
- LGALS3 interacts with MUC1 (physical association). pull down, epithelial cell, corneal epithelium, PMID 19556244; anti bait coimmunoprecipitation, epithelial cell, colorectal adenocarcinoma cell line, PMID 17090543
- LGALS3 interacts with MUC16 (physical association). pull down, epithelial cell, corneal epithelium, PMID 19556244; pull down, epithelial cell, cervical cancer cell line, PMID 12615972
- LGALS3 interacts with NFYA (physical association). chromatin immunoprecipitation assay, epithelial cell, colorectal cancer cell line, PMID 16738336
- LGALS3 interacts with ORM1 (physical association). pull down, serum, PMID 18263896
- LGALS3 interacts with PDCD6IP (physical association). coimmunoprecipitation, T cell, T-lymphocyte cell line, PMID 19706535
- LGALS3 interacts with PTPRC (physical association). pull down, T cell, acute lymphoblastic leukemia cell line, PMID 16393961
- LGALS3 interacts with Pdcd6ip (physical association). coimmunoprecipitation, epithelial cell, embryonic kidney cell line, PMID 19706535; anti bait coimmunoprecipitation, PMID 19706535
- LGALS3 interacts with RUNX2 (physical association). affinity chromatography technology, astrocyte, glioma cell line, PMID 18438928
- LGALS3 interacts with RUNX2 (transcriptional regulation). chromatin immunoprecipitation assay, pituitary gland tumor cell line, PMID 19020999
- LGALS3 interacts with SERPINA1 (physical association). pull down, serum, PMID 18263896
- LGALS3 interacts with SLC3A2 (physical association). anti bait coimmunoprecipitation, monocyte, peripheral blood, PMID 18250477
- LGALS3 interacts with SNRNP70 (physical association). coimmunoprecipitation, epithelial cell, cervical cancer cell line, PMID 19603745
- LGALS3 interacts with SNRPB (physical association). coimmunoprecipitation, epithelial cell, cervical cancer cell line, PMID 19603745
- LGALS3 interacts with SPN (physical association). pull down, T cell, acute lymphoblastic leukemia cell line, PMID 16393961
- LGALS3 interacts with SYNCRIP (physical association). coimmunoprecipitation, colorectal cancer cell line, PMID 19137262
- LGALS3 interacts with TF (physical association). pull down, serum, PMID 18263896
- LGALS3 interacts with TFRC (physical association). pull down, T cell, acute lymphoblastic leukemia cell line, PMID 16393961
- LGALS3 interacts with TP53 (transcriptional regulation). chromatin immunoprecipitation assay, epithelial cell, colorectal cancer cell line, PMID 16738336
- LGALS3 physically interacts with CTNNB1 (physical interaction). coimmunoprecipitation, epithelial cell, breast carcinoma cell, PMID 15374939
- RUNX1 interacts with LGALS3 (transcriptional regulation). chromatin immunoprecipitation assay, pituitary gland tumor cell line, PMID 19020999
- TCF4 physically interacts with LGALS3 (physical interaction). coimmunoprecipitation, epithelial cell, colonic adenocarcinoma cell line, PMID 15374939